Monocyte-derived SDF1 supports optic nerve regeneration and alters retinal ganglion cells’ response to Pten deletion
Monocyte-derived SDF1 supports optic nerve regeneration and alters retinal ganglion cells’ response to Pten deletion. Lili Xie, et al. Proc Natl Acad Sci U S A. 2022 Apr 12;119(15):e2113751119. PMC9169637, F7

Schematic summary of results and signaling pathways. (A) Effects of myeloid cell–derived growth factors SDF1 and Ocm on optic nerve regeneration: cellular sources and responses of RGC subtypes. (A, Top) AAV2 expressing an shRNA to suppress Pten expression (AAV2-shPten) induces axon growth primarily from αRGCs () (green cells); the control AAV2-shLuciferase virus (AAV2-shLuc) has no effects. (A, Middle) SDF1, either as a recombinant protein (rSDF1) or via AAV2-mediated expression of monomeric SDF1 (AAV2-SDF1), induces moderate axon growth primarily from non-αRGCs (Middle Left, orange cells). SDF1 combined with Pten deletion enables non-αRGCs to regenerate lengthy axons but simultaneously suppresses the ability of αRGCs to respond to Pten deletion (Middle Right). (A, Bottom) Zymosan, by elevating levels of neutrophil/macrophage-derived Ocm, macrophage-derived SDF1, and other factors, stimulates regeneration from both αRGCs and non-αRGCs (Bottom Left); growth from both subtypes is strongly augmented by combining zymosan with Pten deletion (Bottom Right). (B) Signaling pathways activated by SDF1, Ocm, CPT-cAMP, and Pten deletion. SDF1 binds to its cognate G protein–coupled receptor CXCR4, thereby 1) activating adenylate cyclase (AC) to elevate cAMP and consequently PKA, which phosphorylates the Ocm receptor (Ocm-R, or a chaperone protein), causing it to translocate to the cell membrane (, ) (green arrows); 2) activating PI3K and its downstream effectors, including an AKT-dependent pathway (AKT, mTOR/S6K, to increase phosphorylation of ribosomal subunit pS6 and other substrates) and AKT-independent pathways () (dashed arrow); 3) besides cAMP generated downstream of SDF1, CPT-cAMP, a membrane-permeable, nonhydrolyzable cAMP analog, also activates PKA and potentiates the effects of Ocm; and 4) SDF1 antagonizes the repellent effects of slit/robo signaling at the optic chiasm and diencephalon (). The binding of Ocm to Ocm-R promotes axon growth via CaMKII and other kinases. Inhibiting CaMKII alone, or any combination of MAPK, JAK, and PI3K, blocks the effects of Ocm (, ). AAV2-shPten decreases Pten expression, thereby augmenting PIP3 phosphorylation and activating AKT, mTOR, and S6K. Pten deletion also promotes axon growth through AKT-independent pathways (e.g., focal adhesion kinase, RAS, and others; not shown) (). Figure created with Biorender.com.

Possible Homo sapiens genes, matched automatically to the figure's text: OCM, CXCR4, MTOR, PTEN
